AKT
Type: protein family
Organism: Homo sapiens
Identifier: SIGNOR-PF24
Members: AKT1, AKT2, AKT3

Curated causal relations that act on it:
ANXA3 (Annexin A3) up-regulates the activity of AKT (protein family) (indirect).
  Evidence (PMID 27995049; Homo sapiens): We also investigated the potential regulation of cancer-associated signaling pathways by Anxa3 through screening for the altered expression of some common signaling molecules after Anxa3 downregulation. Decreased phosphorylation of MEK1/2, ERK1/2, Akt, and IκBα was detected after downregulating Anxa3 expression in A549 cells.

BZW2 (eIF5-mimic protein 1) up-regulates AKT (protein family) (indirect).
  Evidence (PMID 30805927; Homo sapiens, hepatobiliary carcinoma cell): Overexpression (or silence) of BZW2 in HCC cells significantly stimulates (or decreases) the activation of the PI3K/AKT/mTOR signaling pathway

EML4-ALK (fusion protein) up-regulates AKT (protein family) (indirect).
  Evidence (PMID 28370702; Homo sapiens): A specific subtype of non-small cell lung cancer (NSCLC) characterized with an EML4-ALK fusion gene, which drives constitutive oncogenic activation of ALK kinase. We demonstrated that exogenous introduction of EML4-ALK protein with the substitution of lysine 1610 to an alanine in these two cell lines reduced the phosphorylation levels of AKT, one of downstream oncogenic molecules in the EML4-ALK pathway, and suppressed the growth of the two cell lines.

FLT3 (Receptor-type tyrosine-protein kinase FLT3) up-regulates the activity of AKT (protein family) (indirect).
  Evidence (PMID 16266983; Homo sapiens): We show that the presence of Flt3-ITD constitutively activates Akt (PKB), a key serine-threonine kinase within the phosphatidylinositol 3-kinase pathway.

FSTL1 (Follistatin-related protein 1) up-regulates the activity of AKT (protein family) (indirect).
  Evidence (PMID 18718903; Homo sapiens, endothelial cell, cardiac muscle fiber): In this study, Fstl1 was shown to activate Akt signaling in cardiac myocytes and inhibit apoptosis. Thus, Fstl1 can function as a survival factor for both cardiac myocytes and endothelial cells via the activation of Akt signaling.

GFs (stimulus) up-regulates the activity of AKT (protein family) (indirect).
  Evidence (PMID 23300340; Homo sapiens): Akt normally resides in the cytosol under serum-starved conditions, but translocates to the plasma membrane where it is subsequently phosphorylated and activated in response to growth factor treatment. Phosphorylation of Akt at Thr308 by phosphoinositide-dependent kinase-1 (PDK1) and at Ser473 by mammalian target of rapamycin (mTOR) complex 2 (mTORC2) is required for full Akt activation

IGF1R (Insulin-like growth factor 1 receptor) up-regulates the activity of AKT (protein family) (indirect).
  Evidence (PMID 11715022; Mus musculus, C2C12 cell): we show that IGF-1 unexpectedly acts via Akt to antagonize calcineurin signalling during myotube hypertrophy.

INS (Insulin) up-regulates AKT (protein family) (indirect).
  Evidence (PMID 12530968; Mus musculus): The forkhead transcription factor foxo1 is regulated by insulin via akt-dependent phosphorylation and nuclear exclusion.

ITLN1 (Intelectin-1) up-regulates the activity of AKT (protein family) (indirect).
  Evidence (PMID 35186726; Homo sapiens): ITLN1 increases Akt phosphorylation in adipocytes, osteoblasts, and mesenchymal cells.  n mesenchymal stem cells, ITLN1 also leads to Akt-mediated proliferation, resistance to oxidative stress, and secretion of proangiogenic factors

MAPK14 (Mitogen-activated protein kinase 14) up-regulates the activity of AKT (protein family) (indirect).
  Evidence (PMID 12181443; Homo sapiens): We show [] that the kinase activity and s473 phosphorylation of akt induced by lpa and s1p requires both mitogen-activated protein (map) kinase kinase (mek) and p38 map kinase. [] among different stimuli tested, platelet-derived growth factor stimulates s473 phosphorylation of akt in a mek- and p38-dependent manner. However, epidermal growth factor, thrombin, and endothelin-1?stimulated Akt s473 phosphorylation require p38 but not mek.

PI3K (complex: PIK3R1, PIK3CA) up-regulates the activity of AKT (protein family) (indirect).
  Evidence (PMID 19573809; Homo sapiens, breast cancer cell): However, here we show through phosphoprotein profiling and functional genomic studies that many PIK3CA mutant cancer cell lines and human breast tumors exhibit only minimal AKT activation and a diminished reliance on AKT for anchorage-independent growth
  Evidence (PMID 12167717; Homo sapiens): PKB induction requires phosphorylation of two critical residues, threonine 308 in the activation loop and serine 473 near the carboxyl terminus. Membrane localization of PKB was found to be a primary determinant of serine 473 phosphorylation. PI3K activity was equally important for promoting phosphorylation of serine 473,

PIK3C3 (Phosphatidylinositol 3-kinase catalytic subunit type 3) up-regulates AKT (protein family) (indirect).
  Evidence (PMID 10698680; Homo sapiens): Pkb is activated through recruitment to cellular membranes by pi3k lipid products and phosphorylation by 3h-phosphoinositide-dependent kinase-1 (pdk1)

PIK3CA (Phosphatidylinositol 4,5-bisphosphate 3-kinase catalytic subunit alpha isoform) up-regulates the activity of AKT (protein family) (indirect).
  Evidence (PMID 19573809; Homo sapiens, breast cancer cell): However, here we show through phosphoprotein profiling and functional genomic studies that many PIK3CA mutant cancer cell lines and human breast tumors exhibit only minimal AKT activation and a diminished reliance on AKT for anchorage-independent growth

SHH (Sonic hedgehog protein) up-regulates AKT (protein family) (indirect).
  Evidence (PMID 17688959; Homo sapiens, myoblast, satellite cell, muscle): Most importantly, we report that shh induces mapk/erk and phosphoinositide 3-kinase (pi3k)-dependent akt phosphorylation and that activation of both signaling pathways is essential for shh's signaling in muscle cells. However, the effect of shh on akt phosphorylation is more robust than that on mapk/erk, and data suggest that shh influences these pathways in a manner similar to igf-i.

TNF (Tumor necrosis factor) up-regulates AKT (protein family) (indirect).
  Evidence (PMID 11287630; Homo sapiens): Tumor necrosis factor (tnf) inhibited insulin-promoted tyrosine phosphorylation of irs-1 and activated the akt/protein kinase b serine-threonine kinase, a downstream target for phosphatidylinositol 3-kinase

ZFAT up-regulates the quantity of AKT (protein family) (indirect).
  Evidence (PMID 24663380; Mus musculus): Ano6 deficiency significantly reduces ERK/AKT phosphorylation. In addition, Ano6-KD also affected levels of phosphorylated and total AKT levels.

sirolimus (chemical) up-regulates AKT (protein family) (indirect).
  Evidence (PMID 16452206; Homo sapiens): We now show that mtor inhibition induces insulin receptor substrate-1 expression and abrogates feedback the pathway, resulting in akt activation both in cancer cell lines and in patient tumors treated with the rapamycin derivative, rad001.

HECW2 (E3 ubiquitin-protein ligase HECW2) up-regulates the activity of AKT (protein family) by binding.
  Evidence (PMID 27119228; Homo sapiens, MCF-7 cell): NEDL2 acts as a scaffold protein to promote GDNF-stimulated Akt activation. biochemical analysis indicated that NEDL2 appears to act like a scaffold protein to recruit SHC, Grb2, PI3K (p110 and p85), PDK1 and Akt together to promote the signaling transduction. NEDL2 binds p85, p110 and Akt with different domains

ID1 (DNA-binding protein inhibitor ID-1) up-regulates AKT (protein family) by binding.
  Evidence (PMID 26084673; Homo sapiens, Kasumi-1 cell): We have determined that Id1 physically interacts with AKT1, through its C-terminal region, and promotes AKT1 phosphorylation;

IMPDH2 (Inosine-5'-monophosphate dehydrogenase 2) up-regulates the activity of AKT (protein family) by binding.
  Evidence (PMID 30518405; Homo sapiens, colorectal cancer cell line): We further demonstrated that IMPDH2 overexpression accelerated G1/S phase cell cycle transition by inducing increased expression of cyclin D1 and Ki-67 and downregulation of p21Cip1 and p27Kip1. More importantly, G1/S phase cell cycle transition was triggered by IMPDH2 through activation of AKT activity, downregulation of mTOR and FOXO1 transcriptional activity. There is evidence that IMPDH2 interacts with the pleckstrin homology domain of PKB/AKT in the regulation of GTP biosynthesis.

MTCP1 (Protein p13 MTCP-1) up-regulates AKT (protein family) by binding.
  Evidence (PMID 10983986; Homo sapiens, T-lymphocyte, leukemia cell): Full-length tcl1 and its isoforms bind to akt / in in vitro kinase assays using gsk-3_ as a substrate, we found that the presence of any of the tcl1 family proteins (tcl1, mtcp1, or tcl1b) as gst fusion proteins significantly enhanced akt-induced gsk-3_ phosphorylation

TCL1A (T-cell leukemia/lymphoma protein 1A) up-regulates AKT (protein family) by binding.
  Evidence (PMID 10983986; Homo sapiens, T-lymphocyte, leukemia cell): Full-length tcl1 and its isoforms bind to akt / in in vitro kinase assays using gsk-3_ as a substrate, we found that the presence of any of the tcl1 family proteins (tcl1, mtcp1, or tcl1b) as gst fusion proteins significantly enhanced akt-induced gsk-3_ phosphorylation

TCL1B (T-cell leukemia/lymphoma protein 1B) up-regulates AKT (protein family) by binding.
  Evidence (PMID 10983986; Homo sapiens, T-lymphocyte, leukemia cell): In vivo, tcl1 forms trimers, which associate with akt. Tcl1 facilitates the oligomerization and activation of akt. Our data show that tcl1 is a novel akt kinase coactivator, which promotes akt-induced cell survival and proliferation.

SIRT1 (NAD-dependent protein deacetylase sirtuin-1) up-regulates the activity of AKT (protein family) by deacetylation at Lys14 (VKEGWLHkRGEYIKT).
  Evidence (PMID 21775285; Mus musculus, heart): We show that Akt and PDK1 are acetylated at lysine residues in their pleckstrin homology domains, which mediate PIP(3) binding. Acetylation blocked binding of Akt and PDK1 to PIP(3), thereby preventing membrane localization and phosphorylation of Akt. Deacetylation by SIRT1 enhanced binding of Akt and PDK1 to PIP(3) and promoted their activation.

CAMKK1 (Calcium/calmodulin-dependent protein kinase kinase 1) up-regulates the activity of AKT (protein family) by phosphorylation at Thr308 (KDGATMKtFCGTPEY).
  Evidence (PMID 10833263): Protein kinase B (PKB) was recently reported to be activated on the phosphorylation of Thr(308) by Ca(2+)/calmodulin-dependent protein kinase kinase alpha (CaM-kinase kinase alpha), suggesting that PKB was regulated through not only the phosphoinositide 3-kinase pathway but also the Ca(2+)/calmodulin protein kinase pathway.

CCN4 (CCN family member 4) up-regulates the activity of AKT (protein family) by phosphorylation at Ser473 (RPHFPQFsYSASGTA).
  Evidence (PMID 11782444; Rattus norvegicus): Here it is shown that WISP-1 can activate the antiapoptotic Akt/PKB signaling pathway.

CSNK2A1 (Casein kinase II subunit alpha) up-regulates AKT (protein family) by phosphorylation at Ser129 (SGSPSDNsGAEEMEV).
  Evidence (PMID 15818404; Homo sapiens, JURKAT cell): Akt/pkb ser129 is phosphorylated by ck2 in vitro and in vivo;(4) such a phosphorylation of activated akt/pkb correlates with a further increase in catalytic activity.
  Evidence (PMID 21735093; Homo sapiens, HEK-293 cell): CK2 hyperactivates AKT by phosphorylation at Ser129

CyclinA2/CDK2 (complex: CCNA2, CDK2) up-regulates the activity of AKT (protein family) by phosphorylation at Ser477 (PQFSYSAsGTA), Thr479 (FSYSASGtA).
  Evidence (PMID 24670654; Homo sapiens, MCF-7 cell): Phosphorylation of S477 and T479 at the Akt extreme carboxy terminus by cyclin-dependent kinase 2 (Cdk2)/cyclin A or mTORC2, under distinct physiological conditions, promotes Akt activation through facilitating, or functionally compensating for, S473 phosphorylation

FLT3 (Receptor-type tyrosine-protein kinase FLT3) up-regulates the activity of AKT (protein family) by phosphorylation.
  Evidence (PMID 14981546; Mus musculus, BA/F3 cell): These data confirm previous findings that FLT3 receptors with ITD mutations efficiently trigger the activation of ERK, STAT5 and Akt in the absence of FL stimulation.

ILK (Scaffold protein ILK) up-regulates the activity of AKT (protein family) by phosphorylation at Ser473 (RPHFPQFsYSASGTA).
  Evidence (PMID 11313365; in vitro): ILK Phosphorylates PKB/Akt on Serine 473 To become fully activated, PKB/Akt requires phosphorylation at two sites, threonine 308 and serine 473, in a phosphatidylinositol (PI) 3-kinase-dependent manner.

ILK (Scaffold protein ILK) up-regulates AKT (protein family) by phosphorylation at Ser473 (RPHFPQFsYSASGTA).
  Evidence (PMID 9736715; Homo sapiens): Ilk can phosphorylate pkb-akt on serine-473, whereas kinase-deficient ilk severely inhibits endogenous phosphorylation of pkb-akt on serine-473, demonstrating that ilk is involved in agonist stimulated, pi(3)k-dependent, pkb-akt activation.

LRRK2 (Leucine-rich repeat serine/threonine-protein kinase 2) up-regulates AKT (protein family) by phosphorylation at Ser473 (RPHFPQFsYSASGTA).
  Evidence (PMID 24916379; Homo sapiens, neuron): Expression of wild-type LRRK2 promoted neuronal survival against apoptosis through activation of the downstream effector, Akt by phosphorylation of Ser473. Phosphorylated Akt in turn inhibited FOXO 1 signaling
  Evidence (PMID 21658387; Homo sapiens, neuron): Lrrk2 directly phosphorylates akt1 as a possible physiological substrate. These data establish that lrrk2 can protect neurons from apoptotic insult through a survival pathway in which lrrk2 signals to activate akt. Lrrk2-mediated phosphorylation of akt1 (ser473)

MTOR (Serine/threonine-protein kinase mTOR) up-regulates the activity of AKT (protein family) by phosphorylation at Ser473 (RPHFPQFsYSASGTA); acting in mTORC2.
  Evidence (PMID 21592956; Homo sapiens, blood platelet): Protein kinase B (PKB, Akt) is a Ser/Thr kinase involved in the regulation of cell survival, proliferation, and metabolism and is activated by dual phosphorylation on Thr(308) in the activation loop and Ser(473) in the hydrophobic motif. It plays a contributory role to platelet function, although little is known about its regulation. In this study, we investigated the role of the mammalian target of rapamycin complex (mTORC)-2 in Akt regulation using the recently identified small molecule ATP competitive mTOR inhibitors PP242 and Torin1.
  Evidence (PMID 15718470; Homo sapiens, HT-29 cell, A-549 cell): The rictor-mtor complex directly phosphorylated akt/pkb on ser473 in vitro and facilitated thr308 phosphorylation by pdk1

PDPK1 (3-phosphoinositide-dependent protein kinase 1) up-regulates the activity of AKT (protein family) by phosphorylation at Thr308 (KDGATMKtFCGTPEY).
  Evidence (PMID 15718470; Homo sapiens): Akt/PKB activation requires the phosphorylation of Thr308 in the activation loop by the phosphoinositide-dependent kinase 1 (PDK1) and Ser473 within the carboxyl-terminal hydrophobic motif by an unknown kinase.
  Evidence (PMID 15743829; Homo sapiens): 3-phosphoinositide-dependent kinase 1 (PDK1) phosphorylates the activation loop of a number of protein serine/threonine kinases of the AGC kinase superfamily, including protein kinase B (PKB; also called Akt),
  Evidence (PMID 10226025; Rattus norvegicus, brain): Protein kinase B (PKB) is activated by phosphorylation of Thr308 and of Ser473. Thr308 is phosphorylated by the 3-phosphoinositide-dependent protein kinase-1 (PDK1) but the identity of the kinase that phosphorylates Ser473 (provisionally termed PDK2) is unknown.
  Evidence (PMID 9512493; Homo sapiens, muscle, skeletal muscle, myotube): The activation of PKBbeta and PKBamma by PDK11 was accompanied by the phosphorylation of the residues equivalent to Thr308 in PKBalpha, namely Thr309 (PKBbeta) and Thr305 (PKBgamma)
  Evidence (PMID 12808134; Mus musculus): Akt1 and akt2 are phosphorylated and activated by the protein kinase pdk1 at thr-308 or thr-309, respectively, in the activation t-loop, and further activation occurs through phosphorylation at ser-473 or ser-474, respectively. In this paper, we demonstrate that this is indeed the case, and report the purification and initial characterization of a 3 phosphoinositide-dependent protein kinase, pdk1, which activates pkb by phosphorylating it at thr308. Akt is directly phosphorylated and activated by pdk1. Akt/pkb activation requires the phosphorylation of thr308 in the activation loop by the phosphoinositide-dependent kinase 1 (pdk1).

PDPK1 (3-phosphoinositide-dependent protein kinase 1) up-regulates AKT (protein family) by phosphorylation.
  Evidence (PMID 21798082; Homo sapiens): Positive feedback involves mtorc2, which phosphorylates akt at serine 473, a phosphorylation required for maximum activation of akt in addition to phosphorylation at threonine 308 by pdk1.

PDPK2P (Putative 3-phosphoinositide-dependent protein kinase 2) up-regulates AKT (protein family) by phosphorylation.
  Evidence (PMID 15505410; Homo sapiens): Akt to the plasma membrane where it is phosphorylated and activated by phosphoinositide-dependent kinase (pdk) 1 and pdk2.

PI3K (complex: PIK3R1, PIK3CA) up-regulates the activity of AKT (protein family) by phosphorylation.
  Evidence (PMID 15526160; Homo sapiens): C-Kit promotes survival via PI3-kinase-dependent activation of Akt and phosphorylation of Bad, a pro-apoptotic molecule, at S136 in vivo.

PIK3CA (Phosphatidylinositol 4,5-bisphosphate 3-kinase catalytic subunit alpha isoform) up-regulates the activity of AKT (protein family) by phosphorylation.
  Evidence (PMID 12167717; Homo sapiens): PKB induction requires phosphorylation of two critical residues, threonine 308 in the activation loop and serine 473 near the carboxyl terminus. Membrane localization of PKB was found to be a primary determinant of serine 473 phosphorylation. PI3K activity was equally important for promoting phosphorylation of serine 473,

PRKDC (DNA-dependent protein kinase catalytic subunit) up-regulates the activity of AKT (protein family) by phosphorylation at Ser473 (RPHFPQFsYSASGTA).
  Evidence (PMID 18439899; Homo sapiens, HUVEC cell): DNA-PK phosphorylates HM Ser473 of PKB. However, we also noted similar patterns in T loop Thr308 phosphorylation after _-IR []his function is apparently restricted to the PKBalpha isoform

PTK6 (Protein-tyrosine kinase 6) up-regulates AKT (protein family) by phosphorylation at Tyr315 (TFCGTPEyLAPEVLE), Tyr326 (EVLEDNDyGRAVDWW).
  Evidence (PMID 15994200; Homo sapiens): These observations suggest that RET/PTC is able to phosphorylate the Y315 residue of PKB, an event that results in maximal activation of PKB for RET/PTC-induced thyroid tumorigenesis.
  Evidence (PMID 20606012; Homo sapiens, breast cancer cell, prostate gland): Here we demonstrate that AKT is a direct substrate of PTK6 and that AKT tyrosine residues 315 and 326 are phosphorylated by PTK6.

RET (Proto-oncogene tyrosine-protein kinase receptor Ret) up-regulates AKT (protein family) by phosphorylation at Tyr315 (TFCGTPEyLAPEVLE).
  Evidence (PMID 12242309; Homo sapiens): Overexpressed rai resulted in the potentiation of the ret-dependent activation of phosphatidylinositol 3-kinase (pi3k) and akt. The ret/ptc receptor tyrosine kinase that responds to glial cell-line-derived neurotrophic factor also phosphorylated akt tyrosine residue 315 promoting activation of akt
  Evidence (PMID 15994200; Homo sapiens): The PKB Y315 residue, which is known to be phosphorylated by Src tyrosine kinase, was also a major site of phosphorylation by RET/PTC. RET/PTC-mediated tyrosine phosphorylation results in the activation of PKB kinase activity

SRC (Proto-oncogene tyrosine-protein kinase Src) up-regulates the activity of AKT (protein family) by phosphorylation at Tyr326 (EVLEDNDyGRAVDWW), Tyr315 (TFCGTPEyLAPEVLE).
  Evidence (PMID 11445557; Chlorocebus aethiops, COS cell): Regulation of Akt/PKB Activation by Tyrosine PhosphorylationAs shown in Fig. 2 d, while mutation of Tyr340 has little effect on either tyrosine phosphorylation or kinase activity of Akt induced by Src527F, substitution of Tyr315 or Tyr326 with a phenylalanine, respectively, dramatically reduces both the tyrosine phosphorylation and kinase activity of Akt. The combination of these two mutations abolishes Src-induced tyrosine phosphorylation of Akt as well as its kinase activity.
  Evidence (PMID 12600984; Homo sapiens, HEK-293 cell): We also showed that phosphorylation of Tyr-315 in Akt induced by Src or EGF is dependent on the integrity of this proline-rich motif. Furthermore, the Akt mutant lacking this proline motif fails to block the transcription activity of Forkhead in 293 cells and poorly stimulates the proliferation of Madin-Darby canine kidney cells. Taken together, our data suggest that the interaction between the SH3 domain of Src family kinases and the proline-rich motif in the C-terminal regulatory region of Akt is required for tyrosine phosphorylation of Akt and its subsequent activation.

TBK1 (Serine/threonine-protein kinase TBK1) up-regulates AKT (protein family) by phosphorylation at Ser473 (RPHFPQFsYSASGTA).
  Evidence (PMID 21329883; Homo sapiens): Upon mitogen stimulation, triggering of the innate immune response, re-exposure to glucose, or oncogene activation, tbk1 is recruited to the exocyst, where it activates akt. Akt is a direct tbk1 substrate that connects tbk1 to prosurvival signaling.

TNK2 (Activated CDC42 kinase 1) up-regulates the activity of AKT (protein family) by phosphorylation at Tyr176 (EKATGRYyAMKILKK).
  Evidence (PMID 20333297; Mus musculus, prostate adenocarcinoma cell): Ack1 (also known as ACK or TNK2), which directly phosphorylates AKT at an evolutionarily conserved tyrosine 176 in the kinase domain. Tyr176-phosphorylated AKT localizes to the plasma membrane and promotes Thr308/Ser473-phosphorylation leading to AKT activation.

mTORC2 (complex: MTOR, EEF1A1, PRR5, RICTOR, DEPTOR, MLST8) up-regulates the activity of AKT (protein family) by phosphorylation at Thr479 (FSYSASGtA), Ser477 (PQFSYSAsGTA), Ser473 (RPHFPQFsYSASGTA), Thr450 (TAQMITItPPDQDDS).
  Evidence (PMID 24670654; Homo sapiens, MCF-7 cell): Phosphorylation of S477 and T479 at the Akt extreme carboxy terminus by cyclin-dependent kinase 2 (Cdk2)/cyclin A or mTORC2, under distinct physiological conditions, promotes Akt activation through facilitating, or functionally compensating for, S473 phosphorylation
  Evidence (PMID 15718470; Homo sapiens, HT-29 cell, A-549 cell): The rictor-mtor complex directly phosphorylated akt/pkb on ser473 in vitro and facilitated thr308 phosphorylation by pdk1
  Evidence (PMID 18566586; Mus musculus, MEF cell): MTORC2 phosphorylates newly synthesized Akt at the TM (Thr450) site to facilitate carboxyl-terminal folding and to stabilize Akt
  Evidence (PMID 21157483; Homo sapiens): Mammalian TOR complex 1 (mTORC1) and mTORC2 exert their actions by regulating other important kinases, such as S6 kinase (S6K) and Akt.Recent findings have revealed novel important roles for mTORC2 in the phosphorylation of AGC kinase family members. mTORC2 phosphorylates and activates Akt, SGK, and PKC, which regulate cell survival, cell cycle progression and anabolism
  Evidence (PMID 21592956; Homo sapiens, blood platelet): Protein kinase B (PKB, Akt) is a Ser/Thr kinase involved in the regulation of cell survival, proliferation, and metabolism and is activated by dual phosphorylation on Thr(308) in the activation loop and Ser(473) in the hydrophobic motif. It plays a contributory role to platelet function, although little is known about its regulation. In this study, we investigated the role of the mammalian target of rapamycin complex (mTORC)-2 in Akt regulation using the recently identified small molecule ATP competitive mTOR inhibitors PP242 and Torin1.

PIK3C3 (Phosphatidylinositol 3-kinase catalytic subunit type 3) up-regulates AKT (protein family) by relocalization.
  Evidence (PMID 10698680; Homo sapiens): One of the best characterized targets of pi3k lipid products is the protein kinase akt or protein kinase b (pkb). In quiescent cells, pkb resides in the cytosol in a low-activity conformation. Upon cellular stimulation, pkb is activated through recruitment to cellular membranes by pi3k lipid products and phosphorylation by 3h-phosphoinositide-dependent kinase-1 (pdk1).

PIP3 (small molecule) up-regulates the activity of AKT (protein family) by relocalization.
  Evidence (PMID 23633519; Homo sapiens, prostate gland cancer cell): Akt is a serine-threonine protein kinase that plays important roles in cell growth, proliferation and apoptosis. It is activated after binding to phosphatidylinositol phosphates pips) with phosphate groups at positions 3,4 and 3,4,5 on the inositol ring.
  Evidence (PMID 23119004; Homo sapiens): Binding of IGF to IGF-1R activates PI3K to generate PIP3 which in turn recruits and activates proteins that contain a pleckstrin homology ph) domain, including AKT and PDK1.

PIP3 (small molecule) up-regulates AKT (protein family) by relocalization.
  Evidence (PMID 8645147; Rattus norvegicus): Activated hyperphosphorylated Akt-1 bound to Ptd Ins(3,4,5)P3 -containing vesicles in a similar manner to the inactive dephosphorylated enzyme

PIAS1 (E3 SUMO-protein ligase PIAS1) up-regulates the activity of AKT (protein family) by sumoylation at Lys276 (NVVYRDLkLENLMLD).
  Evidence (PMID 23884910; Mus musculus, MEF cell): Although multiple sites on Akt could be SUMOylated, K276 was identified as a major SUMO acceptor site. K276R or E278A mutation reduced SUMOylation of Akt but had little effect on its ubiquitination. Strikingly, these mutations also completely abolished Akt kinase activity. In support of these results, we found that expression of PIAS1 and SUMO1 increased Akt activity, whereas expression of SENP1 reduced Akt1 activity.

ACVR1 (Activin receptor type-1) down-regulates the activity of AKT (protein family) (indirect).
  Evidence (PMID 18801898; Homo sapiens): Akt/mTOR signaling is a key target that accounts for myostatin function during muscle atrophy, uncovering a novel role for myostatin in protein metabolism and more specifically in the regulation of translation in skeletal muscle.

ATM (Serine-protein kinase ATM) down-regulates the activity of AKT (protein family) (indirect).
  Evidence (PMID 18534819; Homo sapiens, muscle): The decreased atm expression suggests that atm is involved in the development of insulin resistance through down-regulation of akt activity.

Amyloid_fibril_formation (phenotype) down-regulates AKT (protein family) (indirect).
  Evidence (PMID 26721223): Excessive accumulation of Aβ protein in the AD brain may lead to a decrease in the levels of phosphatidylinositol-3 kinase (PI3K) and the serine/threonine protein kinase B (Akt) activity.

CTLA4 (Cytotoxic T-lymphocyte protein 4) down-regulates the activity of AKT (protein family) (indirect).
  Evidence (PMID 16227604; Homo sapiens, T-lymphocyte): Akt phosphorylation in cells stimulated by CD3/CD28/CTLA-4 or CD3/CD28/PD-1 aAPCs did not have detectable phosphorylated Akt at any time point, indicating that CTLA-4 and PD-1 signaling blocked rather than delayed Akt activation.

FHIT (Bis(5'-adenosyl)-triphosphatase) down-regulates AKT (protein family) (indirect).
  Evidence (PMID 16407838; Homo sapiens, lung cancer cell): Fhit inhibited activity of akt, a key effector in the phosphatidylinositol 3-oh kinase (pi3k) pathway;loss of endogenous fhit expression caused increased akt activity in vitro and in vivo, and overexpression of constitutively active akt inhibited fhit-induced apoptosis

INPPL1 (Phosphatidylinositol 3,4,5-trisphosphate 5-phosphatase 2) down-regulates AKT (protein family) (indirect).
  Evidence (PMID 10942391; Homo sapiens, B-lymphocyte): Taken together, the data presented here demonstrate that ship inhibits akt primarily through regulation of akt membrane localization.

M (Membrane protein, Severe acute respiratory syndrome-related coronavirus) down-regulates the activity of AKT (protein family) (indirect).
  Evidence (PMID 25271362; Homo sapiens, HEK-293FT cell): Consistent with our previous result, we detected a reduced phosphorylated PKB/Akt level and diminished PKB/Akt activity in mammalian cells expressing M-protein.

MAPK14 (Mitogen-activated protein kinase 14) down-regulates the activity of AKT (protein family) (indirect).
  Evidence (PMID 20626350; Homo sapiens): On the other hand, p38 alfa may negatively modulate akt activity, indipendently of pi3k by regulating the interaction between caveolin 1 and pp2a through a mechanism dependent on cell attachment.

MIPOL1 (Mirror-image polydactyly gene 1 protein) down-regulates the activity of AKT (protein family) (indirect).
  Evidence (PMID 31609475; Homo sapiens): In our results, we also showed that re-expression of MIPOL1 is associated with suppression phosphorylation of AKT and p65, a subunit of NF-ҡB. This suggests that MIPOL1 may inhibit invasion by suppression of phosphorylation of AKT and p65 to further inhibit the expression of MMP-9

MSTN (Growth/differentiation factor 8) down-regulates the activity of AKT (protein family) (indirect).
  Evidence (PMID 19357233; Homo sapiens): In the current study, it was demonstrated that myostatin inhibits activation of Akt, in both myoblasts and myotubes.

NEU1 (Sialidase-1) down-regulates the activity of AKT (protein family) (indirect).
  Evidence (PMID 32164705; Homo sapiens, YTS-1 cell): Taken together, these findings indicate that NEU1 overexpression reduces cell proliferation and enhances cell apoptosis through by downregulation of FN-integrin β1-mediated Akt signaling pathway.

NKX3-1 (Homeobox protein Nkx-3.1) down-regulates the activity of AKT (protein family).
  Evidence (PMID 16697957; Homo sapiens): NKX3.1 negatively regulates AKT activity in an AR-dependent manner

PDCD1 (Programmed cell death protein 1) down-regulates the activity of AKT (protein family) (indirect).
  Evidence (PMID 16227604; Homo sapiens, T-lymphocyte): Akt phosphorylation in cells stimulated by CD3/CD28/CTLA-4 or CD3/CD28/PD-1 aAPCs did not have detectable phosphorylated Akt at any time point, indicating that CTLA-4 and PD-1 signaling blocked rather than delayed Akt activation.

PTEN (Phosphatidylinositol 3,4,5-trisphosphate 3-phosphatase and dual-specificity protein phosphatase PTEN) down-regulates the activity of AKT (protein family) (indirect).
  Evidence (PMID 19903340; Homo sapiens, DU-145 cell): PTEN-mediated suppression of the PI3K/AKT pathway is well established, accumulating evidence suggests that nuclear PTEN also plays a critical role in tumor suppression
  Evidence (PMID 20596030; Homo sapiens, leukemia cell): Exposure of eol-1r cells to imatinib failed to dephosphorylate akt, erk and stat5, although pdgfralpha was effectively inactivated. The forced expression of pten negatively regulated these signal pathways and sensitized eol-1r cells to imatinib.

PTPN2 (Tyrosine-protein phosphatase non-receptor type 2) down-regulates AKT (protein family) (indirect).
  Evidence (PMID 12612081; Homo sapiens): We found that insulin-induced ir tyrosine phosphorylation and pkb/akt sig- naling were enhanced in tcptp- cells and suppressed upon tcptp reconstitution, providing persuasive evidence that tcptp can regulate ir activation and signaling.

DAB2IP (Disabled homolog 2-interacting protein) down-regulates the activity of AKT (protein family) by binding.
  Evidence (PMID 27858941; Homo sapiens): DAB2IP inhibits the PI3K–AKT axis by directly interacting with both proteins, reducing phosphorylation and activation of AKT. The GAP activity of DAB2IP can further enforce inhibition of the PI3K–AKT axis by reducing Ras-dependent activation of PI3K p110α subunit.

PPP2R2A (Serine/threonine-protein phosphatase 2A 55 kDa regulatory subunit B alpha isoform) down-regulates the activity of AKT (protein family) by binding.
  Evidence (PMID 18042541; Mus musculus, NIH-3T3 cell): Regulation of phosphorylation of Thr-308 of Akt, cell proliferation, and survival by the B55alpha regulatory subunit targeting of the protein phosphatase 2A holoenzyme to Akt. Phosphorylation of Akt at regulatory residues Thr-308 and Ser-473 leads to its full activation. The protein phosphatase 2A (PP2A) has long been known to negatively regulate Akt activity. The PP2A holoenzyme consists of the structural  Here we report the identification of the specific B regulatory subunit that targets the PP2A holoenzyme to Akt. We found endogenous association of PP2A AB55C holoenzymes with Akt by co-immunoprecipitation analyses in pro-lymphoid FL5.12 cells.subunit (A), catalytic subunit (C), and a variable regulatory subunit (B).

RAP1GAP (Rap1 GTPase-activating protein 1) down-regulates the activity of AKT (protein family) by binding.
  Evidence (PMID 22173489; Homo sapiens, HUVEC cell): Overexpression of Rap1GAP significantly inhibited Rap1 activation, ERK and Akt phosphorylation of HUVECs compared with pcDNA transfection controls

THEM4 (Acyl-coenzyme A thioesterase THEM4) down-regulates AKT (protein family) by binding.
  Evidence (PMID 11598301; Homo sapiens): Here, we describe a protein partner for pkbalpha termed ctmp, or carboxyl-terminal modulator protein, that binds specifically to the carboxyl-terminal regulatory domain of pkbalpha at the plasma membrane. Binding of ctmp reduces the activity of pkbalpha by inhibiting phosphorylation on serine 473 and threonine 308.

TRIB3 (Tribbles homolog 3) down-regulates the activity of AKT (protein family) by binding.
  Evidence (PMID 12791994; Homo sapiens, HEK-293 cell, liver): TRB3 expression is induced in liver under fasting conditions, and TRB3 disrupts insulin signaling by binding directly to Akt and blocking activation of the kinase.

3-[1-[[4-(7-phenyl-3H-imidazo[4,5-g]quinoxalin-6-yl)phenyl]methyl]-4-piperidinyl]-1H-benzimidazol-2-one (chemical) down-regulates the activity of AKT (protein family) by chemical inhibition.
  Evidence (PMID 25309440; inferred from 70% of family members): Different agents were used to inhibit either the PI3K/Akt or MEK/ERK pathways. The PI3K inhibitor, LY294002, and the Akt inhibitor, Akt inhibitor VIII, were used to inhibit the PI3K/Akt pathway.

GSK690693 (chemical) down-regulates AKT (protein family) by chemical inhibition.
  Evidence (Other; Homo sapiens; Selleck)

MK-2206 (chemical) down-regulates AKT (protein family) by chemical inhibition.
  Evidence (PMID 21841310; Homo sapiens, skin cancer cell): Treatment with the pi3k inhibitor ly294002 or the akt inhibitor mk2206 diminished s473 phosphorylation.

PF-04691502 (chemical) down-regulates AKT (protein family) by chemical inhibition.
  Evidence (Other; Homo sapiens; Selleck;inhibitor of phosphorylation of AktT308 and AktS473)

perifosine (chemical) down-regulates AKT (protein family) by chemical inhibition.
  Evidence (PMID 14617782; Homo sapiens, prostate gland cancer cell; Perifosine causes decrease in Akt Ser473 and Thr308 phosphorylation): Perifosine, a novel alkylphospholipid, inhibits protein kinase B activation.  Our results demonstrate that Akt is an important cellular target of perifosine action. In addition, these studies show that the membrane translocation of certain PH domain-containing molecules can be greatly perturbed by the alkylphospholipid class of drugs and imply further that the PI3K/Akt pathway contributes to regulation of p21(WAF1/CIP1) expression.

CASP3 (Caspase-3) down-regulates the activity of AKT (protein family) by cleavage.
  Evidence (PMID 10579725; in vitro): P53 can inhibit the survival function of integrins by inducing the caspase-dependent cleavage and inactivation of the serine/threonine kinase akt/pkb;the involvement of caspase 3 in akt/pkb regulation was indicated by the ability of z-devd-fmk, a caspase 3 inhibitor, to block the alpha6beta4-associated reduction in akt/pkb levels in vivo, and by the ability of recombinant caspase 3 to promote the cleavage of akt/pkb in vitro

Caspase 3 complex (complex: CASP3) down-regulates the activity of AKT (protein family) by cleavage.
  Evidence (PMID 10579725; in vitro): P53 can inhibit the survival function of integrins by inducing the caspase-dependent cleavage and inactivation of the serine/threonine kinase akt/pkb;the involvement of caspase 3 in akt/pkb regulation was indicated by the ability of z-devd-fmk, a caspase 3 inhibitor, to block the alpha6beta4-associated reduction in akt/pkb levels in vivo, and by the ability of recombinant caspase 3 to promote the cleavage of akt/pkb in vitro

ACP1 (Low molecular weight phosphotyrosine protein phosphatase) down-regulates the activity of AKT (protein family) by dephosphorylation.
  Evidence (PMID 17353188; Mus musculus): Reduction in the levels of both LMW-PTP isoforms in vitro and in vivo increased tyrosine phosphorylation of IR and AktSer473 and increased IRS-1- and IRS-2-associated PI3-K activities in both liver and fat. Activated PI3-K stimulates Akt (or protein kinase B) that in turn phosphorylates and inactivates glycogen synthase kinase-3

PHLPP1 (PH domain leucine-rich repeat-containing protein phosphatase 1) down-regulates the activity of AKT (protein family) by dephosphorylation.
  Evidence (PMID 19261608; Homo sapiens, chronic myeloid leukemia cell): The Abl kinase inhibitors and depletion of Bcr-Abl induced the expression of PHLPP1 and PHLPP2, which dephosphorylated Ser-473 on Akt1, -2, and -3, resulting in inhibited proliferation of CML cells. Thus, Bcr-Abl represses the expression of PHLPP1 and PHLPP2 and continuously activates Akt1, -2, and -3 via phosphorylation on Ser-473, resulting in the proliferation of CML cells.

PHLPP1 (PH domain leucine-rich repeat-containing protein phosphatase 1) down-regulates AKT (protein family) by dephosphorylation at Ser473 (RPHFPQFsYSASGTA).
  Evidence (PMID 15808505; Homo sapiens, glioblastoma cell): Here, we identify a protein_ phosphatase, ph domain leucine-rich repeat protein_ phosphatase_ (phlpp), that specifically_ dephosphorylates_ the hydrophobic motif of_ akt_ (ser473 in akt1), triggering_ apoptosis_ and suppressing_ tumor_ growth.

PHLPP2 (PH domain leucine-rich repeat-containing protein phosphatase 2) down-regulates the activity of AKT (protein family) by dephosphorylation.
  Evidence (PMID 19261608; Homo sapiens, chronic myeloid leukemia cell): The Abl kinase inhibitors and depletion of Bcr-Abl induced the expression of PHLPP1 and PHLPP2, which dephosphorylated Ser-473 on Akt1, -2, and -3, resulting in inhibited proliferation of CML cells. Thus, Bcr-Abl represses the expression of PHLPP1 and PHLPP2 and continuously activates Akt1, -2, and -3 via phosphorylation on Ser-473, resulting in the proliferation of CML cells.

PHLPP2 (PH domain leucine-rich repeat-containing protein phosphatase 2) down-regulates AKT (protein family) by dephosphorylation at Ser473 (RPHFPQFsYSASGTA).
  Evidence (PMID 15808505; Homo sapiens, glioblastoma cell): Here, we identify a protein phosphatase, ph domain leucine-rich repeat protein phosphatase (phlpp), that specifically dephosphorylates the hydrophobic motif of akt (ser473 in akt1), triggering apoptosis and suppressing tumor growth.[...] These data are consistent with phlpp terminating akt signaling by directly dephosphorylating and inactivating akt.

PP1 (protein family: PPP1CC, PPP1CA, PPP1CB) down-regulates the activity of AKT (protein family) by dephosphorylation.
  Evidence (PMID 14633703; Homo sapiens): Here, we identify PP1 as a serine/threonine phosphatase that associates with and dephosphorylates AKT in breast cancer cells The heat shock protein 90 inhibitor geldanamycin and the ErbB inhibitor ZD1839 promote rapid PP1 phosphatase-dependent inactivation of AKT in ErbB2 overexpressing breast cancer cells

PP2CA_R1A_R2A (complex: PPP2R1A, PPP2R2A, PPP2CA) down-regulates the activity of AKT (protein family) by dephosphorylation.
  Evidence (PMID 18042541; Mus musculus, NIH-3T3 cell): Regulation of phosphorylation of Thr-308 of Akt, cell proliferation, and survival by the B55alpha regulatory subunit targeting of the protein phosphatase 2A holoenzyme to Akt. Phosphorylation of Akt at regulatory residues Thr-308 and Ser-473 leads to its full activation. The protein phosphatase 2A (PP2A) has long been known to negatively regulate Akt activity. The PP2A holoenzyme consists of the structural subunit (A), catalytic subunit (C), and a variable regulatory subunit (B).

PPP1CA (Serine/threonine-protein phosphatase PP1-alpha catalytic subunit) down-regulates AKT (protein family) by dephosphorylation.
  Evidence (PMID 20186153; Homo sapiens): Several stps have been reported to negatively regulate akt pathway. It has been shown that pp1 dephosphorylates akt and regulates cell survival.

PPP1CA (Serine/threonine-protein phosphatase PP1-alpha catalytic subunit) down-regulates the activity of AKT (protein family) by dephosphorylation at Ser473 (RPHFPQFsYSASGTA).
  Evidence (PMID 14633703; Homo sapiens, SK-BR-3 cell): Here, we identify PP1 as a serine/threonine phosphatase that associates with and dephosphorylates AKT in breast cancer cells The heat shock protein 90 inhibitor geldanamycin and the ErbB inhibitor ZD1839 promote rapid PP1 phosphatase-dependent inactivation of AKT in ErbB2 overexpressing breast cancer cells

PPP1CB (Serine/threonine-protein phosphatase PP1-beta catalytic subunit) down-regulates the activity of AKT (protein family) by dephosphorylation at Ser473 (RPHFPQFsYSASGTA).
  Evidence (PMID 14633703; Homo sapiens): Here, we identify PP1 as a serine/threonine phosphatase that associates with and dephosphorylates AKT in breast cancer cells The heat shock protein 90 inhibitor geldanamycin and the ErbB inhibitor ZD1839 promote rapid PP1 phosphatase-dependent inactivation of AKT in ErbB2 overexpressing breast cancer cells

PPP1CC (Serine/threonine-protein phosphatase PP1-gamma catalytic subunit) down-regulates the activity of AKT (protein family) by dephosphorylation at Ser473 (RPHFPQFsYSASGTA).
  Evidence (PMID 14633703; Homo sapiens, SK-BR-3 cell): Here, we identify PP1 as a serine/threonine phosphatase that associates with and dephosphorylates AKT in breast cancer cells The heat shock protein 90 inhibitor geldanamycin and the ErbB inhibitor ZD1839 promote rapid PP1 phosphatase-dependent inactivation of AKT in ErbB2 overexpressing breast cancer cells

PPP2CA (Serine/threonine-protein phosphatase 2A catalytic subunit alpha isoform) down-regulates the activity of AKT (protein family) by dephosphorylation at Ser473 (RPHFPQFsYSASGTA), Thr308 (KDGATMKtFCGTPEY).
  Evidence (PMID 15367694; Mus musculus): Protein phosphatase 2A negatively regulates insulin's metabolic signaling pathway by inhibiting Akt (protein kinase B) activity in 3T3-L1 adipocytes
  Evidence (PMID 18160256; Homo sapiens): Overexpression of BTBD10 increased phosphorylation levels of Akts at both Thr(308) and Ser(473) while the reduction of the endogenous BTBD10 level resulted in a decrease in the phosphorylation levels of Akts. In vitro analysis indicated that BTBD10 bound to protein phosphatase 2A (PP2A) and inhibited dephosphorylation of Akts by PP2A.

PPP2CA (Serine/threonine-protein phosphatase 2A catalytic subunit alpha isoform) down-regulates AKT (protein family) by dephosphorylation at Thr450 (TAQMITItPPDQDDS).
  Evidence (PMID 11839802; Homo sapiens): Integrin alpha 2 beta 1 promotes activation of protein phosphatase 2a and dephosphorylation of akt and glycogen synthase kinase 3 beta

PPP2CB (Serine/threonine-protein phosphatase 2A catalytic subunit beta isoform) down-regulates the activity of AKT (protein family) by dephosphorylation.
  Evidence (PMID 18160256; Homo sapiens): Overexpression of BTBD10 increased phosphorylation levels of Akts at both Thr(308) and Ser(473) while the reduction of the endogenous BTBD10 level resulted in a decrease in the phosphorylation levels of Akts. In vitro analysis indicated that BTBD10 bound to protein phosphatase 2A (PP2A) and inhibited dephosphorylation of Akts by PP2A.

PPP2CB (Serine/threonine-protein phosphatase 2A catalytic subunit beta isoform) down-regulates AKT (protein family) by dephosphorylation.
  Evidence (PMID 8650155; Homo sapiens): These results confirm that the activity changes observed are achieved by a reversible phosphorylation mechanism, and also argue that pp2a may negatively regulate rac-pk activity in vivo. Dephosphorylation of the activated rac-pk in itro by pp2ac resulted in an 87% reduction of kinase activity

PPP2R5B (Serine/threonine-protein phosphatase 2A 56 kDa regulatory subunit beta isoform) down-regulates AKT (protein family) by dephosphorylation at Thr308 (KDGATMKtFCGTPEY).
  Evidence (PMID 16495456; Homo sapiens): Activation of pp2a is the intermediate step between the abeta-ceramide cascade and the subsequent inactivation of akt.

PTPA (Serine/threonine-protein phosphatase 2A activator) down-regulates AKT (protein family) by dephosphorylation at Ser473 (RPHFPQFsYSASGTA).
  Evidence (PMID 21159657; Homo sapiens): Consistent with previous reports (2830), we found that expression of sv40st, suppression of either pp2a c or b resulted in elevated levels of akt phosphorylation (ser473)

PTPN1 (Tyrosine-protein phosphatase non-receptor type 1) down-regulates AKT (protein family) by dephosphorylation.
  Evidence (PMID 15632081; Homo sapiens): Whereas insulin-induced phosphatidylinositol 3-kinase/akt signaling was prolonged in both tcptp-/- and ptp1b-/- immortalized mouse embryo fibroblasts (mefs), mitogen-activated protein kinase erk1/2 signaling was elevated only in ptp1b- mefs

SENP1 (Sentrin-specific protease 1) destabilizes AKT (protein family) by desumoylation at Lys276 (NVVYRDLkLENLMLD).
  Evidence (PMID 23884910; Mus musculus, MEF cell): Although multiple sites on Akt could be SUMOylated, K276 was identified as a major SUMO acceptor site. K276R or E278A mutation reduced SUMOylation of Akt but had little effect on its ubiquitination. Strikingly, these mutations also completely abolished Akt kinase activity. In support of these results, we found that expression of PIAS1 and SUMO1 increased Akt activity, whereas expression of SENP1 reduced Akt1 activity.

GSK3A (Glycogen synthase kinase-3 alpha) down-regulates the activity of AKT (protein family) by phosphorylation at Thr312 (TMKTFCGtPEYLAPE).
  Evidence (PMID 23142783; Mus musculus, Th17 cell): GSK3_ negatively regulates AKT activation by phosphorylating AKT at T312 in the substrate binding site, which inhibited IL-1-induced AKT activation and function.

POU5F1 (POU domain, class 5, transcription factor 1) represses the expression of AKT (protein family) by transcriptional regulation.
  Evidence (PMID 23041284; Homo sapiens, NCCIT cell): Furthermore, in ECCs, unphosphorylated Oct4 bound to the AKT1 promoter and repressed its transcription.

BRCA1 (Breast cancer type 1 susceptibility protein) destabilizes AKT (protein family) by ubiquitination.
  Evidence (PMID 19074868; Mus musculus, MEF cell): The BRCA1-BRCT domains bind to phosphorylated AKT (pAKT) and lead to its ubiquitination toward protein degradation

MUL1 (Mitochondrial ubiquitin ligase activator of NFKB 1) destabilizes AKT (protein family) by ubiquitination at Lys284 (LENLMLDkDGHIKIT).
  Evidence (PMID 22410793; Homo sapiens): The results of the functional studies suggest that the degradation of Akt by MULAN suppresses cell proliferation and viability.

TTC3 (E3 ubiquitin-protein ligase TTC3) destabilizes AKT (protein family) by ubiquitination.
  Evidence (PMID 20059950; Mus musculus, NIH-3T3 cell): TTC3 is an Akt-specific E3 ligase that binds to phosphorylated Akt and facilitates its ubiquitination and degradation within the nucleus